EC 2.1.1.374: 2-heptyl-1-hydroxyquinolin-4(1H)-one methyltransferase (BRENDA)
Synonyms: HQNO O-methyltransferase, htm, MAB_2834c, rv0560c

Sartor, P.; Bock, J.; Hennecke, U.; Thierbach, S.; Fetzner, S. Modification of the Pseudomonas aeruginosa toxin 2-heptyl-1-hydroxyquinolin-4(1H)-one and other secondary metabolites by methyltransferases from mycobacteria (2020), FEBS J., 288, 2360-2376.
Organisms: Mycobacterium tuberculosis, Mycobacterium tuberculosis ATCC 25618, Mycobacteroides abscessus, Mycobacteroides abscessus ATCC 19977
Protein: htm (P9WKL5) [Mycobacterium tuberculosis, Mycobacterium tuberculosis ATCC 25618]; htm (B1MCE2) [Mycobacteroides abscessus, Mycobacteroides abscessus ATCC 19977]
Natural substrates and products: S-adenosyl-L-methionine + 2-heptyl-1-hydroxyquinolin-4(1H)-one -> S-adenosyl-L-homocysteine + 2-heptyl-1-methoxyquinolin-4(1H)-one [Mycobacteroides abscessus, Mycobacterium tuberculosis, Mycobacteroides abscessus ATCC 19977, Mycobacterium tuberculosis ATCC 25618]
Substrates and products: S-adenosyl-L-methionine + 2-heptyl-1-hydroxyquinolin-4(1H)-one -> S-adenosyl-L-homocysteine + 2-heptyl-1-methoxyquinolin-4(1H)-one (preferred substrate) [Mycobacteroides abscessus, Mycobacterium tuberculosis, Mycobacteroides abscessus ATCC 19977, Mycobacterium tuberculosis ATCC 25618]; S-adenosyl-L-methionine + 2-heptyl-3-hydroxyquinolin-4(1H)-one -> S-adenosyl-L-homocysteine + 2-heptyl-3-methoxyquinolin-4(1H)-one [Mycobacteroides abscessus, Mycobacterium tuberculosis, Mycobacteroides abscessus ATCC 19977, Mycobacterium tuberculosis ATCC 25618]; S-adenosyl-L-methionine + 2-heptylquinolin-4(1H)-one -> S-adenosyl-L-homocysteine + ? [Mycobacteroides abscessus, Mycobacterium tuberculosis, Mycobacteroides abscessus ATCC 19977, Mycobacterium tuberculosis ATCC 25618]; S-adenosyl-L-methionine + 4-hydroxyisoquinolin-1(2H)-one -> S-adenosyl-L-homocysteine + 4-methoxyisoquinolin-1(2H)-one [Mycobacteroides abscessus, Mycobacterium tuberculosis]; S-adenosyl-L-methionine + 4-hydroxyquinolin-2(1H)-one -> S-adenosyl-L-homocysteine + 4-methoxyquinolin-2(1H)-one [Mycobacteroides abscessus, Mycobacterium tuberculosis]; S-adenosyl-L-methionine + quercetin -> S-adenosyl-L-homocysteine + ? (methylation sites not assigned) [Mycobacteroides abscessus, Mycobacterium tuberculosis, Mycobacteroides abscessus ATCC 19977, Mycobacterium tuberculosis ATCC 25618]
KM: 0.0094 mM for 2-heptyl-1-hydroxyquinolin-4(1H)-one (pH 7.0 30°C) [Mycobacterium tuberculosis]; 0.0098 mM for 2-heptyl-1-hydroxyquinolin-4(1H)-one (pH 7.0 30°C) [Mycobacteroides abscessus]
kcat: 0.09 s-1 for 2-heptyl-1-hydroxyquinolin-4(1H)-one (pH 7.0 30°C) [Mycobacteroides abscessus, Mycobacterium tuberculosis]
kcat/KM: 85.1 mM-1 s-1 for 2-heptyl-1-hydroxyquinolin-4(1H)-one (pH 7.0 30°C) [Mycobacterium tuberculosis]; 204.1 mM-1 s-1 for 2-heptyl-1-hydroxyquinolin-4(1H)-one (pH 7.0 30°C) [Mycobacteroides abscessus]
Function: drug target (the enzyme is involved in cellular response to chemical stress and possibly contributes to resistance of mycobacteria toward antimicrobial natural compounds as well as drugs.Synthetic antimycobacterial agents may be designed to be unamenable to methyl transfer) [Mycobacteroides abscessus, Mycobacterium tuberculosis]; physiological function (the enzyme is involved in cellular response to chemical stress and possibly contributes to resistance of mycobacteria toward antimicrobial natural compounds as well as drugs) [Mycobacteroides abscessus, Mycobacterium tuberculosis]
pH optimum: 7 (assay at) [Mycobacteroides abscessus, Mycobacterium tuberculosis]
Temperature optimum: 30 °C (assay at) [Mycobacteroides abscessus, Mycobacterium tuberculosis]
Names used: HQNO O-methyltransferase [Mycobacteroides abscessus, Mycobacterium tuberculosis]; MAB_2834c [Mycobacteroides abscessus]; rv0560c [Mycobacterium tuberculosis]

Warrier, T.; Kapilashrami, K.; Argyrou, A.; Ioerger, T.; Little, D.; Murphye, K.; Nandakumar, M.; Park, S.; Gold, B.; Mi, J.; Zhang, T.; Meiler, E.; Rees, M.; Somersan-Karakaya, S.; Francisco, E.; Martinez-Hoyos, M.; Burns-Huang, K.; Roberts, J.; Ling, Y. N-Methylation of a bactericidal compound as a resistance mechanism in Mycobacterium tuberculosis (2016), Proc. Natl. Acad. Sci. USA, 113, E4523-E4530 .
Organisms: Mycobacterium tuberculosis
Natural substrates and products: S-adenosyl-L-methionine + 3-methyl-1-oxo-2-[3-oxo-3-(pyrrolidin-1-yl)propyl]-1,5-dihydrobenzo[4,5]imidazo[1,2-a]pyridine-4-carbonitrile -> S-adenosyl-L-homocysteine + ?
Inhibitors (-): S-adenosyl-L-homocysteine
KM: 0.0014 mM for 3-methyl-1-oxo-2-[3-oxo-3-(pyrrolidin-1-yl)propyl]-1,5-dihydrobenzo[4,5]imidazo[1,2-a]pyridine-4-carbonitrile (pH 7.4, 37°C, mutant enzyme S140A); 0.004 mM for 3-methyl-1-oxo-2-[3-oxo-3-(pyrrolidin-1-yl)propyl]-1,5-dihydrobenzo[4,5]imidazo[1,2-a]pyridine-4-carbonitrile (pH 7.4, 37°C, wild-type enzyme)
kcat: 0.00123 s-1 for 3-methyl-1-oxo-2-[3-oxo-3-(pyrrolidin-1-yl)propyl]-1,5-dihydrobenzo[4,5]imidazo[1,2-a]pyridine-4-carbonitrile (pH 7.4, 37°C, wild-type enzyme); 0.0028 s-1 for 3-methyl-1-oxo-2-[3-oxo-3-(pyrrolidin-1-yl)propyl]-1,5-dihydrobenzo[4,5]imidazo[1,2-a]pyridine-4-carbonitrile (pH 7.4, 37°C, mutant enzyme S140A)
kcat/KM: 0.3075 mM-1 s-1 for 3-methyl-1-oxo-2-[3-oxo-3-(pyrrolidin-1-yl)propyl]-1,5-dihydrobenzo[4,5]imidazo[1,2-a]pyridine-4-carbonitrile (pH 7.4, 37°C, wild-type enzyme); 2 mM-1 s-1 for 3-methyl-1-oxo-2-[3-oxo-3-(pyrrolidin-1-yl)propyl]-1,5-dihydrobenzo[4,5]imidazo[1,2-a]pyridine-4-carbonitrile (pH 7.4, 37°C, mutant enzyme S140A)
Function: physiological function (the enzyme N-methylates N-methylates the bactericidal compound 3-methyl-1-oxo-2-[3-oxo-3-(pyrrolidin-1-yl)propyl]-1,5-dihydrobenzo[4,5]imidazo[1,2-a]pyridine-4-carbonitrile, abrogating its bactericidal activity. Methylation of an antibacterial compound is a mode of antimicrobial resistance)
Expression: up-regulated (clones bearing mutations in a transcription factor, Rv2887, markedly up-regulate the expression of rv0560c)
Variants: S140A (increased methyltransferase activity of relative to wild-type enzyme)
pH optimum: 7.4 (assay at)
Temperature optimum: 37 °C (assay at)
Names used: rv0560c

Sartor, P.; Denkhaus, L.; Gerhardt, S.; Einsle, O.; Fetzner, S. Structural basis of O-methylation of (2-heptyl-)1-hydroxyquinolin-4(1H)-one and related compounds by the heterocyclic toxin methyltransferase Rv0560c of Mycobacterium tuberculosis (2021), J. Struct. Biol., 213, 107794.
Organisms: Mycobacterium tuberculosis, Mycobacterium tuberculosis H37Rv
Protein: htm (P9WKL5) [Mycobacterium tuberculosis, Mycobacterium tuberculosis H37Rv]
Natural substrates and products: S-adenosyl-L-methionine + 2-heptyl-1-hydroxyquinolin-4(1H)-one -> S-adenosyl-L-homocysteine + 2-heptyl-1-methoxyquinolin-4(1H)-one (also known as 2-heptyl-4-hydroxyquinoline N-oxide) [Mycobacterium tuberculosis, Mycobacterium tuberculosis H37Rv]
Substrates and products: S-adenosyl-L-methionine + 4-hydroxyisoquinoline-1(2H)-one -> S-adenosyl-L-homocysteine + 1-methoxyquinolin-4(1H)-one [Mycobacterium tuberculosis, Mycobacterium tuberculosis H37Rv]
Cofactors: S-adenosyl-L-methionine (dependent on) [Mycobacterium tuberculosis]
Variants: H139A (the mutant shows severely reduced specific activity compared to the wild type enzyme) [Mycobacterium tuberculosis]; T136A (the mutant shows severely reduced specific activity compared to the wild type enzyme) [Mycobacterium tuberculosis]; T136A/H139A (the mutant shows severely specific reduced activity compared to the wild type enzyme) [Mycobacterium tuberculosis]
Subunits: monomer (x-ray crystallography) [Mycobacterium tuberculosis]
Crystal structure: enzyme in complex with 4-hydroxyisoquinoline-1(2H)-one or 1-methoxyquinolin-4(1H)-one, hanging drop vapor diffusion method, using either 2.4 M Na-malonate, 0.6 % Jeffamine ED-2001 pH 7.0 or sodium malonate (2.0-2.5 M, pH 7.0 or pH 6.0) or 70% (w/v) tacsimate pH 7.0 [Mycobacterium tuberculosis]
Cloning: expressed in Escherichia coli Rosetta (DE3) pLysS cells [Mycobacterium tuberculosis]
Purification: Ni-NTA column chromatography, and Superdex 200 gel filtration [Mycobacterium tuberculosis]
Names used: heterocyclic toxin methyltransferase [Mycobacterium tuberculosis]; htm [Mycobacterium tuberculosis]; rv0560c [Mycobacterium tuberculosis]